Reaction: 100 CDP-choline + 1,2-Diacylglycerol, yeast-specific = 100 CMP + Lecithin
Not balanced or not checked.

The same reaction in each source database:
- ModelSEED: CDPcholine + 0.01 1,2-Diacylglycerol, yeast-specific = CMP + 0.01 Lecithin

Names: diacylglycerol cholinephosphotransferase, yeast-specific; DAGCPT_SC

Source identifiers: ModelSEED rxn09552
MetaNetX MNXR144652
